hsa-let-7b-5p
Mus musculus, miRTarBase

Content: experimentally tested microRNA to target interactions; genes are those of the organism named

Weak evidence from HITS-CLIP聽, PMID 24038734 (2):
Thbs1 Ankrd69
